Left side:
- (2E,9Z,12Z,15Z,18Z,21Z)-tetracosahexaenoyl-CoA [(2E,9Z,12Z,15Z,18Z,21Z)-tetracosahexaenoyl-CoA(4−)]: CHEBI:76464; formula C45H66N7O17P3S, charge -4; SMILES CC/C=C\C/C=C\C/C=C\C/C=C\C/C=C\CCCCC/C=C/C(=O)SCCNC(=O)CCNC(=O)[C@H](O)C(C)(C)COP(=O)([O-])OP(=O)([O-])OC[C@H]1O[C@@H](n2cnc3c(N)ncnc32)[C@H](O)[C@@H]1OP(=O)([O-])[O-]
- NADPH [NADPH(4−)]: CHEBI:57783; formula C21H26N7O17P3, charge -4; SMILES NC(=O)C1=CN([C@@H]2O[C@H](COP(=O)([O-])OP(=O)([O-])OC[C@H]3O[C@@H](n4cnc5c(N)ncnc54)[C@H](OP(=O)([O-])[O-])[C@@H]3O)[C@@H](O)[C@H]2O)C=CC1
- H(+) [hydron]: CHEBI:15378; formula H, charge 1; SMILES [H+]
Right side:
- (9Z,12Z,15Z,18Z,21Z)-tetracosapentaenoyl-CoA [(9Z,12Z,15Z,18Z,21Z)-tetracosapentaenoyl-CoA(4−)]: CHEBI:74083; formula C45H68N7O17P3S, charge -4; SMILES CC/C=C\C/C=C\C/C=C\C/C=C\C/C=C\CCCCCCCC(=O)SCCNC(=O)CCNC(=O)[C@H](O)C(C)(C)COP(=O)([O-])OP(=O)([O-])OC[C@H]1O[C@@H](n2cnc3c(N)ncnc32)[C@H](O)[C@@H]1OP(=O)([O-])[O-]
- NADP(+) [NADP(3−)]: CHEBI:58349; formula C21H25N7O17P3, charge -3; SMILES NC(=O)c1ccc[n+]([C@@H]2O[C@H](COP(=O)([O-])OP(=O)([O-])OC[C@H]3O[C@@H](n4cnc5c(N)ncnc54)[C@H](OP(=O)([O-])[O-])[C@@H]3O)[C@@H](O)[C@H]2O)c1
Reaction SMILES (left to right): CC/C=C\C/C=C\C/C=C\C/C=C\C/C=C\CCCCC/C=C/C(=O)SCCNC(=O)CCNC(=O)[C@H](O)C(C)(C)COP(=O)([O-])OP(=O)([O-])OC[C@H]1O[C@@H](N2C=NC3=C2N=CN=C3N)[C@H](O)[C@@H]1OP(=O)([O-])[O-].NC(=O)C1=CN([C@@H]2O[C@H](COP(=O)([O-])OP(=O)([O-])OC[C@H]3O[C@@H](N4C=NC5=C4N=CN=C5N)[C@H](OP(=O)([O-])[O-])[C@@H]3O)[C@@H](O)[C@H]2O)C=CC1.[H+]>>CC/C=C\C/C=C\C/C=C\C/C=C\C/C=C\CCCCCCCC(=O)SCCNC(=O)CCNC(=O)[C@H](O)C(C)(C)COP(=O)([O-])OP(=O)([O-])OC[C@H]1O[C@@H](N2C=NC3=C2N=CN=C3N)[C@H](O)[C@@H]1OP(=O)([O-])[O-].NC(=O)C1=CC=C[N+]([C@@H]2O[C@H](COP(=O)([O-])OP(=O)([O-])OC[C@H]3O[C@@H](N4C=NC5=C4N=CN=C5N)[C@H](OP(=O)([O-])[O-])[C@@H]3O)[C@@H](O)[C@H]2O)=C1
Status: approved, chemically balanced.

Literature: PMID:12482854

These participants make up RHEA:39479: (2E,9Z,12Z,15Z,18Z,21Z)-tetracosahexaenoyl-CoA + NADPH + H(+) = (9Z,12Z,15Z,18Z,21Z)-tetracosapentaenoyl-CoA + NADP(+)
Gene Ontology function: GO:0019166 trans-2-enoyl-CoA reductase (NADPH) activity
Specific form of: a very-long-chain 2,3-saturated fatty acyl-CoA + NADP(+) = a very-long-chain (2E)-enoyl-CoA + NADPH + H(+) (RHEA:14473)
